Pathway figure: Neuroprotection and Disease Modification by Astrocytes and Microglia in Parkinson Disease
Paper: Neuroprotection and Disease Modification by Astrocytes and Microglia in Parkinson Disease. Shinichi Takahashi, et al. Antioxidants (Basel). 2022 Jan;11(1):170. PMC8773262, F3
Automatic matches of the figure's words to Homo sapiens gene names (unchecked): GABPA, NFE2L2, KEAP1, EIF2AK3, MAPK1, MAPK3, MAPK11, MAPK12, MAPK13, MAPK14, MAPK8, MAPK9, MAPK10, G6PD, UBL4A, DECR1, CASP1, NFE2, PSMC5, SKP2

Caption: Neuroprotective astrocyte by antioxidants in concert with microglia. Astrocytes are known to play neurotoxic roles in neurodegenerative diseases. Microglia can induce neurotoxic astrocytes through Toll-like receptor (TLR) 4 activation. Reactive oxygen species (ROSs) and nitric oxide (NO) act as neurotoxic molecules that can cause neuronal injury. We focused on the neuroprotective roles of astrocytes through their high glycolysis activity and the pentose–phosphate pathway (PPP) against oxidative stress. Alpha-synuclein and lipopolysaccharide (LPS), a natural TLR4 ligand, induce ROS and NO production in microglia. We found that NO released from microglia activated astroglial PPP flux through the Kelch-like enoyl-CoA hydratase-associated protein 1 (Keap1)/nuclear factor erythroid 2 p45 subunit-related factor 2 (Nrf2) system. Namely, the NO-induced nitrosylation of Keap1 residues released Nrf2 from Keap1, allowing Nrf2 to act as a transcription factor in an in vitro model of cultured rodent microglia and astroglia.
